MNXR154754: ?-D-ribose 1-methylphosphonate 5-triphosphate synthase

Reaction: Methylphosphonic acid (MNXM1093355) + ATP (MNXM3) = ?-D-ribose-1-methylphosphonate-5-triphosphate (MNXM1094102) + adenine (MNXM168)
Not balanced or not checked.

The same reaction in each source database:
- BiGG ARMEPNS (?-D-ribose 1-methylphosphonate 5-triphosphate synthase): Adenine + ?-D-ribose-1-methylphosphonate-5-triphosphate = ATP C10H12N5O13P3 + Methylphosphonic acid
